Cajal body
Organism: Homo sapiens
Source: UniProt location, location

Members (37):
- AK6, ANKS1B, ARIH1, CDK2, COIL, DDX42, DDX46, DKC1, EAF1, ELL, FAM118B, FRG1, GAR1, GARIN3, HABP4, HMBOX1, HSPB7, ICE1, ISG20, LSG1, NHP2, NOP10, NPAT, PHAX, PRPF31, SART3, SMN1, SMNDC1, TGS1, TRIM22, UBL5, USH1G, USPL1, VRK1, WRAP53, XPO1, ZPR1